cytokinins 7-N-glucoside biosynthesis

Organisms with evidence: Arabidopsis thaliana col
Source: MetaCyc

Reaction steps:
1. UDP-α-D-glucose + trans-zeatin => H+ + trans-zeatin-7-N-glucoside + UDP (EC 2.4.1.-; RXN-4721)
   enzyme: UDP-glucose:trans-zeatin 7-N-glucosyltransferase [Arabidopsis thaliana], encoded by UGT76C1 (At5g05870); inhibited by olomoucine (competitive), 3-isobutyl-1-methylxanthine (competitive)
   enzyme: UDP-glucose:trans-zeatin 7-N-glucosyltransferase [Arabidopsis thaliana], encoded by UGT76C2 (At5g05860); activated by olomoucine (allosteric), 3-isobutyl-1-methylxanthine (allosteric)
2. UDP-α-D-glucose + dihydrozeatin => H+ + dihydrozeatin-7-N-glucose + UDP (EC 2.4.1.-; RXN-4724)
   enzyme: UDP-glucose:dihydrozeatin 7-N-glucosyltransferase [Arabidopsis thaliana], encoded by UGT76C2 (At5g05860), UGT76C1 (At5g05870)
3. UDP-α-D-glucose + N6-dimethylallyladenine => H+ + isopentenyladenine-7-N-glucoside + UDP (EC 2.4.1.-; RXN-4727)
   enzyme: UDP-glucose:isopentenyladenine 7-N-glucosyltransferase [Arabidopsis thaliana], encoded by UGT76C1 (At5g05870), UGT76C2 (At5g05860)
4. UDP-α-D-glucose + benzyladenine => H+ + benzyladenine-7-N-glucoside + UDP (EC 2.4.1.-; RXN-4729)
   enzyme: UDP-glucose:benzyladenine 7-N-glucosyltransferase [Arabidopsis thaliana], encoded by UGT76C1 (At5g05870), UGT76C2 (At5g05860)
5. UDP-α-D-glucose + kinetin => H+ + kinetin-7-N-glucoside + UDP (EC 2.4.1.-; RXN-4731)
   enzyme: UDP-glucose:kinetin 7-N-glucosyltransferase [Arabidopsis thaliana], encoded by UGT76C2 (At5g05860), UGT76C1 (At5g05870)
6. UDP-α-D-glucose + cis-zeatin => H+ + cis-zeatin-7-N-glucoside + UDP (EC 2.4.1.-; RXN-4733)
   enzyme: UDP-glucose:cis-zeatin 7-N-glucosyltransferase [Arabidopsis thaliana], encoded by UGT76C1 (At5g05870), UGT76C2 (At5g05860)
7. UDP-α-D-glucose + trans-zeatin-O-glucoside => H+ + trans-zeatin-O-glucoside-7-N-glucoside + UDP (EC 2.4.1.-; RXN-4736)
   enzyme: trans-zeatin-O-glucoside UDP glycosyltransferase [Arabidopsis thaliana], encoded by UGT76C2 (At5g05860), UGT76C1 (At5g05870)

Genes (2): UGT76C1, UGT76C2

Identifier: PWY-2881
Synonyms: cytokinins conjugates biosynthesis
Pathway class: Cytokinin Biosynthesis; Glycosylation; Metabolic Clusters
Expected taxonomic range: Embryophyta
References: PMID 8235622, 15342621

Summary:
Several types of cytokinins conjugation exist which render cytokinins inactive: O-xylosylation, O-glucosylation, and N-glucosylation. When plants are subjected to high levels of cytokinin application, the major conjugate that forms is the 7-N-glucoside [PMID 15342621]. Moreover, unlike O-glucosides, the glucosylation of which is reversible through the action of glucosidases, 7-N- and 9-N-glucosides are resistant to glucosidases [PMID 8235622]. This, taken with N-glucosides accumulation in plant subjected to high doses of cytokinins, has led to the suggestion that N-glucosylation is involved in detoxification [PMID 15342621].
